MNXR179960: Bc9

Reaction: C00037_biomass + a tRNAGly = Glycyl-tRNA(Gly)
Not balanced or not checked.
Compounds:
- C00037_biomass (MNXM496836; seedM:cpd29913)
- a tRNAGly (MNXM90340; metacycM:GLY-tRNAs), C28H34N11O21P3*, charge -3, SMILES [*]OP(=O)([O-])OC[C@H]1O[C@@H](N2C=CC(N)=NC2=O)[C@H](O)[C@@H]1OP(=O)([O-])OC[C@H]1O[C@@H](N2C=CC(N)=NC2=O)[C@H](O)[C@@H]1OP(=O)([O-])OC[C@H]1O[C@@H](N2C=NC3=C(N)N=CN=C32)[C@H](O)[C@@H]1O
- Glycyl-tRNA(Gly) (MNXM741183; seedM:cpd12100)

The same reaction in each source database:
- ModelSEED rxn31645 (Bc9): Glycyl-tRNA(Gly) = tRNA(Gly) + C00037_biomass
